EC 2.4.1.215: cis-zeatin O-beta-D-glucosyltransferase

Class: Transferases (EC 2.-.-.-) > Glycosyltransferases (EC 2.4.-.-) > Hexosyltransferases (EC 2.4.1.-)
Reaction catalysed:
- cis-zeatin + UDP-alpha-D-glucose = O-beta-D-glucosyl-cis-zeatin + UDP + H(+)
Rhea reactions: cis-zeatin + UDP-alpha-D-glucose = O-beta-D-glucosyl-cis-zeatin + UDP + H(+) (RHEA:20681)
Comments:
- The enzyme from maize can use cis-zeatin and UDPglucose as substrates, but not cis-ribosylzeatin, trans-zeatin or trans-ribosylzeatin.
- Unlike EC 2.4.1.203 UDP-xylose cannot act as a donor.

Swiss-Prot proteins (3 in 2 organisms):
- Sorghum bicolor (Sorghum) (Sorghum vulgare): SB20O07.14 (Q6JAH0)
- Zea mays (Maize): CISZOG1 (Q93XP7), CISZOG2 (Q8RXA5)
